a 7(1),7(1)-dihydroxybacteriochlorophyllide c (cpd37573) in ModelSEED biochemistry

formula C32H29MgN4O6R2, charge -1; SMILES *CC1=C(C(O)O)C2=[N+]3C1=Cc1c(*)c4c5[n]1[Mg-2]31[n]3c(c(C(C)O)c(C)c3=C(C)C3=[N+]1C(=C5CC4=O)[C@@H](CCC(=O)[O-])[C@@H]3C)=C2

ChEBI 136513

Formed in:
- H2O + S-Adenosyl-L-methionine + a 7(1)-hydroxybacteriochlorophyllide c <=> L-Methionine + H+ + 5'-Deoxyadenosine + a 7(1),7(1)-dihydroxybacteriochlorophyllide c (rxn53290)
Consumed in:
- a 7(1),7(1)-dihydroxybacteriochlorophyllide c <=> H2O + a bacteriochlorophyllide e (rxn53291)